Receptor: Adgrv1
Organism: Mus musculus
Protein name: Adhesion G protein-coupled receptor V1

Ligands in cell-cell communication lists:
Gpha2 (Glycoprotein hormone alpha-2): listed by NicheNet v1; predicted